Type: small molecule
Organism: Homo sapiens

Curated causal relations that act on it:
SARS1 (Serine--tRNA ligase, cytoplasmic) up-regulates the quantity of [this small molecule] by chemical modification.
  Evidence (PMID 24095058; Homo sapiens): As a member of the aminoacyl-tRNA synthetase family, seryl-tRNA synthetase (SerRS) catalyzes the aminoacylation reaction that charges serine onto its cognate tRNA for protein synthesis

serine (small molecule) up-regulates the quantity of [this small molecule] as its precursor.
  Evidence (PMID 24095058; Homo sapiens): As a member of the aminoacyl-tRNA synthetase family, seryl-tRNA synthetase (SerRS) catalyzes the aminoacylation reaction that charges serine onto its cognate tRNA for protein synthesis

tRNA(Ser) (small molecule) up-regulates the quantity of [this small molecule] as its precursor.
  Evidence (PMID 24095058; Homo sapiens): As a member of the aminoacyl-tRNA synthetase family, seryl-tRNA synthetase (SerRS) catalyzes the aminoacylation reaction that charges serine onto its cognate tRNA for protein synthesis

EEF1A1 (Elongation factor 1-alpha 1) up-regulates [this small molecule] by relocalization.
  Evidence (PMID 23699257; Homo sapiens): During protein synthesis, eEF1A binds to and delivers aminoacylated tRNAs (aa-tRNAs) to the elongating ribosome (Fig. 1). GTP bound to eEF1A is hydrolyzed upon codon-anticodon match between an aa-tRNA in the A site of the ribosome and mRNA bound to the ribosome.

EEF1A1P5 (Putative elongation factor 1-alpha-like 3) up-regulates [this small molecule] by relocalization.
  Evidence (PMID 23699257; Homo sapiens): During protein synthesis, eEF1A binds to and delivers aminoacylated tRNAs (aa-tRNAs) to the elongating ribosome (Fig. 1). GTP bound to eEF1A is hydrolyzed upon codon-anticodon match between an aa-tRNA in the A site of the ribosome and mRNA bound to the ribosome.

EEF1A2 (Elongation factor 1-alpha 2) up-regulates [this small molecule] by relocalization.
  Evidence (PMID 23699257; Homo sapiens): During protein synthesis, eEF1A binds to and delivers aminoacylated tRNAs (aa-tRNAs) to the elongating ribosome (Fig. 1). GTP bound to eEF1A is hydrolyzed upon codon-anticodon match between an aa-tRNA in the A site of the ribosome and mRNA bound to the ribosome.

Regulated entity: Ser-tRNA(Ser)
Identifier: CHEBI:29162